saikogenin A
Homo sapiens, Comparative Toxicogenomics Database, MeSH C009198

Interactions in context:
- Enzymes and Coenzymes promotes the reaction [saikogenin A analog inhibits the reaction [ABCB11 protein results in increased transport of Taurodeoxycholic Acid]] (PMID 35101544)
- Enzymes and Coenzymes promotes the reaction [saikogenin A inhibits the reaction [ABCB11 protein results in increased transport of Taurodeoxycholic Acid]] (PMID 35101544)
- [NADP co-treated with Uridine Diphosphate Glucuronic Acid co-treated with Phosphoadenosine Phosphosulfate] promotes the reaction [[Enzymes and Coenzymes results in increased metabolism of saikogenin A analog] inhibits the reaction [ABCB11 protein results in increased transport of Taurodeoxycholic Acid]] (PMID 35101544)
- [NADP co-treated with Uridine Diphosphate Glucuronic Acid co-treated with Phosphoadenosine Phosphosulfate] promotes the reaction [[Enzymes and Coenzymes results in increased metabolism of saikogenin A] inhibits the reaction [ABCB11 protein results in increased transport of Taurodeoxycholic Acid]] (PMID 35101544)
- NADP promotes the reaction [[Enzymes and Coenzymes results in increased metabolism of saikogenin A analog] inhibits the reaction [ABCB11 protein results in increased transport of Taurodeoxycholic Acid]] (PMID 35101544)
- NADP promotes the reaction [[Enzymes and Coenzymes results in increased metabolism of saikogenin A] inhibits the reaction [ABCB11 protein results in increased transport of Taurodeoxycholic Acid]] (PMID 35101544)
- saikogenin A analog inhibits the reaction [ABCB11 protein results in increased transport of Taurodeoxycholic Acid] (PMID 35101544)
- saikogenin A inhibits the reaction [ABCB11 protein results in increased transport of Taurodeoxycholic Acid] (PMID 35101544)
- CYP3A4 protein results in increased metabolism of saikogenin A (PMID 35101544)
- CYP3A4 protein results in increased metabolism of saikogenin A analog (PMID 35101544)

Effects on cell and tissue processes:
- alpha-naphthoflavone inhibits the reaction [[Enzymes and Coenzymes results in increased xenobiotic metabolic process] which results in increased metabolism of saikogenin A analog], in Liver, Cell-Free System (PMID 35101544)
- [Enzymes and Coenzymes results in increased xenobiotic metabolic process] which results in increased metabolism of saikogenin A, in Liver, Cell-Free System (PMID 35101544)
- [Enzymes and Coenzymes results in increased xenobiotic metabolic process] which results in increased metabolism of saikogenin A analog, in Liver, Cell-Free System (PMID 35101544)
- Ketoconazole inhibits the reaction [[Enzymes and Coenzymes results in increased xenobiotic metabolic process] which results in increased metabolism of saikogenin A], in Liver, Cell-Free System (PMID 35101544)
- Ketoconazole inhibits the reaction [[Enzymes and Coenzymes results in increased xenobiotic metabolic process] which results in increased metabolism of saikogenin A analog], in Liver, Cell-Free System (PMID 35101544)
- Methoxsalen inhibits the reaction [[Enzymes and Coenzymes results in increased xenobiotic metabolic process] which results in increased metabolism of saikogenin A], in Liver, Cell-Free System (PMID 35101544)
- Methoxsalen inhibits the reaction [[Enzymes and Coenzymes results in increased xenobiotic metabolic process] which results in increased metabolism of saikogenin A analog], in Liver, Cell-Free System (PMID 35101544)
- Quercetin inhibits the reaction [[Enzymes and Coenzymes results in increased xenobiotic metabolic process] which results in increased metabolism of saikogenin A analog], in Liver, Cell-Free System (PMID 35101544)
